Category: Glutaric Aciduria IIC
Organism: Homo sapiens
Source: DisGeNet, disease

Members (3):
1. ETFA, ETFB, ETFDH